# histone H4
KEGG ortholog K11254
Symbol: H4

[Pathways]
  Neutrophil extracellular trap formation (map04613)
  Alcoholism (map05034)
  Viral carcinogenesis (map05203)
  Systemic lupus erythematosus (map05322)

[Diseases]
  Tessadori-Bicknell-van Haaften neurodevelopmental syndrome (H02714)

[Functional classification]
  KEGG Orthology (KO) > Brite Hierarchies > Protein families: genetic information processing > Chromosome and associated proteins
  Chromosome and associated proteins > Eukaryotic type > Nucleosome assembly factors > Histones

[Genes in model organisms]
  Homo sapiens (human): H4C16, H4C15, H4C9, H4C1, H4C4, H4C6, H4C12, H4C11, H4C3, H4C8, H4C2, H4C5, H4C13, H4C7, H4C14
  Mus musculus (house mouse): H4c17, H4c3, H4c4, H4c6, H4c9, H4c11, H4c12, H4c18, H4c16, H4c1, H4c2, H4c8, H4c14
  Drosophila melanogaster (fruit fly): His4:CG31611, His4r, His4:CG33869, His4:CG33871, His4:CG33873, His4:CG33875, His4:CG33877, His4:CG33879, His4:CG33881, His4:CG33883, His4:CG33885, His4:CG33887, His4:CG33889, His4:CG33891, His4:CG33893, His4:CG33895, His4:CG33897, His4:CG33899, His4:CG33901, His4:CG33903, His4:CG33905, His4:CG33907, His4:CG33909
  Caenorhabditis elegans (nematode): his-46, his-37, his-50, his-31, his-64, his-5, his-56, his-60, his-38, his-18, his-28, his-1, his-67, his-26, his-10, his-14
  Saccharomyces cerevisiae (budding yeast): HHF1, HHF2
  Arabidopsis thaliana (thale cress): AT1G07660, AT1G07820, HIS4, AT3G45930, AT3G46320, AT3G53730, AT5G59690, AT5G59970
  Rattus norvegicus (rat): H4c1, H4c14, Hist1h2ao, H4c8
  Schizosaccharomyces pombe (fission yeast): hhf3, hhf2, hhf1
  Oryza sativa japonica (Japanese rice): 4327457, 4330345, 4331427, 4336777, 4339029, 4339049, 4347135, 4347799, 4349248, 9270544

[References]
  Albig W et al. Human histone gene organization: nonregular arrangement within a large cluster. Genomics 40:314-22 (1997) PMID:9119399
  Miotto B and Struhl K. HBO1 histone acetylase activity is essential for DNA replication licensing and inhibited by Geminin. Mol Cell 37:57-66 (2010) doi:10.1016/j.molcel.2009.12.012
